One subsystem of OptFlux repository model iIN800, a genome-scale metabolic model of Saccharomyces cerevisiae S288C: 17 reactions and 8 genes.

reaction | equation | compartment | EC | gene rule | PMID
Ketol-acid reductoisomerase, mitochondrial | NADPH_C21H30N7O17P3 + 2-dehydropantoate_C6H10O4 -> NADP(+)_C21H28N7O17P3 + (R)-pantoate_C6H12O4 | mitochondria | 1.1.1.86 | ILV5 [YLR355C] | -
Hypothetical enzyme | 3 malonyl-CoA_C24H38N7O19P3S -> 2 coenzyme A_C21H36N7O16P3S + pimeloyl-CoA_C28H46N7O19P3S + 2 CO2_CO2 | cytosol | - | - | -
8-amino-7-oxononanoate synthase | pimeloyl-CoA_C28H46N7O19P3S + L-alanine_C3H7NO2 <-> coenzyme A_C21H36N7O16P3S + 8-amino-7-oxononanoate_C9H17NO3 + CO2_CO2 | cytosol | 2.3.1.47 | - | -
Adenosylmethionine-8-amino-7-oxononanoate aminotransferase | S-adenosyl-L-methionine_C15H22N6O5S + 8-amino-7-oxononanoate_C9H17NO3 <-> 7,8-diaminononanoate_C9H20N2O2 + S-adenosyl-4-methylthio-2-oxobutanoate_C15H19N5O6S | cytosol | 2.6.1.62 | BIO3 [YNR058W] | -
Dethiobiotin synthetase | 7,8-diaminononanoate_C9H20N2O2 + ATP_C10H16N5O13P3 + CO2_CO2 <-> ADP_C10H15N5O10P2 + phosphate_H3O4P + dethiobiotin_C10H18N2O3 | cytosol | 6.3.3.3 | BIO4 [YNR057C] | -
Biotin synthase | 2 NAD(+)_C21H27N7O14P2 + dethiobiotin_C10H18N2O3 + ATP_C10H16N5O13P3 + H2S_H2S <-> AMP_C10H14N5O7P + 2 NADH_C21H29N7O14P2 + biotin_C10H16N2O3S + diphosphate_H4O7P2 | cytosol | 2.8.1.6 | BIO2 [YGR286C] | -
Aspartate alpha-decarboxylase | L-aspartate_C4H7NO4 -> CO2_CO2 + beta-alanine_C3H7NO2 | cytosol | 4.1.1.11 | - | -
Pantoate--beta-alanine ligase | ATP_C10H16N5O13P3 + beta-alanine_C3H7NO2 + (R)-pantoate_C6H12O4 -> AMP_C10H14N5O7P + (R)-pantothenate_C9H17NO5 + diphosphate_H4O7P2 | cytosol | 6.3.2.1 | PAN6 [YIL145C] | -
Pantothenate kinase | ATP_C10H16N5O13P3 + (R)-pantothenate_C9H17NO5 -> (R)-4'-phosphopantothenate_C9H18NO8P + ADP_C10H15N5O10P2 | cytosol | 2.7.1.33 | CAB1 [YDR531W] | -
Phosphopantothenate-cysteine ligase | (R)-4'-phosphopantothenate_C9H18NO8P + L-cysteine_C3H7NO2S + CTP_C9H16N3O14P3 -> N-((R)-4'-phosphopantothenoyl)-L-cysteine_C12H23N2O8PS + CMP_C9H14N3O8P + diphosphate_H4O7P2 | cytosol | 6.3.2.5 | - | -
Phosphopantothenate-cysteine decarboxylase | N-((R)-4'-phosphopantothenoyl)-L-cysteine_C12H23N2O8PS -> CO2_CO2 + pantetheine 4'-phosphate_C11H23N2O7PS | cytosol | 4.1.1.36 | - | -
Phospho-pantethiene adenylyltransferase | ATP_C10H16N5O13P3 + pantetheine 4'-phosphate_C11H23N2O7PS -> dephospho-CoA_C21H35N7O13P2S + diphosphate_H4O7P2 | cytosol | 2.7.7.3 | - | -
Dephosphocoa kinase | dephospho-CoA_C21H35N7O13P2S + ATP_C10H16N5O13P3 -> coenzyme A_C21H36N7O16P3S + ADP_C10H15N5O10P2 | cytosol | 2.7.1.24 | - | -
Phospho-pantethiene adenylyltransferase | pantetheine 4'-phosphate_C11H23N2O7PS + ATP_C10H16N5O13P3 -> dephospho-CoA_C21H35N7O13P2S + diphosphate_H4O7P2 | mitochondria | 2.7.7.3 | - | -
Dephosphocoa kinase | dephospho-CoA_C21H35N7O13P2S + ATP_C10H16N5O13P3 -> ADP_C10H15N5O10P2 + coenzyme A_C21H36N7O16P3S | mitochondria | 2.7.1.24 | - | -
3-methyl-2-oxobutanoate hydroxymethyltransferase | 5,10-methylenetetrahydrofolate_C20H23N7O6 + (R)-3-methyl-2-oxobutanoate_C5H8O3 -> tetrahydrofolate_C19H23N7O6 + 2-dehydropantoate_C6H10O4 | cytosol | 2.1.2.11 | ECM31 [YBR176W] | -
2-dehydropantoate 2-reductase | NADPH_C21H30N7O17P3 + 2-dehydropantoate_C6H10O4 -> NADP(+)_C21H28N7O17P3 + (R)-pantoate_C6H12O4 | cytosol | 1.1.1.169 | PAN5 [YHR063C] | -

Genes: ILV5, PAN5, ECM31, PAN6, CAB1, BIO3, BIO4, BIO2

Subsystem: Pantothenate and CoA metabolism